ARL16
Organism: Homo sapiens
Identifier: Q0P5N6
Protein name: ADP-ribosylation factor-like protein 16

Regulation collected from pathway and interaction resources:
HIF1A (Hypoxia-inducible factor 1-alpha) regulates transcription of ARL16 [HTRIdb; PMID 19828020]
Binding partners, no direction known: AMPH [HuRI, InnateDB, IntAct; PMID 25416956, 31515488, 32296183]; PDE6D [HuRI, IntAct; PMID 25416956, 31515488, 32296183]

Intercellular roles and location: intracellular